MNXR202770: reaction in the MetaNetX namespace

Reaction: a 3'-end 2'-deoxyribonucleotide-DNA (MNXM1090770) + a 2'-deoxyribonucleoside 5'-phosphate (MNXM6057) = a 3'-end 2'-deoxyribonucleotidyl-deoxyribonucleotide-DNA (MNXM1563427) + H2O (WATER)
Not balanced or not checked.

The same reaction in each source database:
- Rhea 77911: a 3'-end 2'-deoxyribonucleotidyl-deoxyribonucleotide-DNA + H2O = a 3'-end 2'-deoxyribonucleotide-DNA + a 2'-deoxyribonucleoside 5'-phosphate + H(+)
